MNXR175030: xenobiotic-transporting ATPase

Reaction: H(+) (MNXM1) [side 1] + (3R,12betaS)-3,7,8-trihydroxy-3-methyl-4,12beta-dihydro-2H-tetraphene-1,6-dione (MNXM31067) [side 2] + ADP (MNXM40333) [side 1] + phosphate (MNXM9) [side 1] = (3R,12betaS)-3,7,8-trihydroxy-3-methyl-4,12beta-dihydro-2H-tetraphene-1,6-dione (MNXM31067) [side 1] + ATP (MNXM3) [side 1] + H2O (WATER) [side 1]
Mass and charge balanced. Transport between compartments.
Compounds:
- H(+) (MNXM1; mnx:PROTON), H, charge 1, SMILES [H+]
- (3R,12betaS)-3,7,8-trihydroxy-3-methyl-4,12beta-dihydro-2H-tetraphene-1,6-dione (MNXM31067; seedM:cpd23658), C19H16O5, charge 0, SMILES C[C@]1(O)CC(=O)C2=C(C=C(O)C3=C(O)C4=C(O)C=CC=C4C=C23)C1
- ADP (MNXM40333; chebi:456216), C10H12N5O10P2, charge -3, SMILES NC1=NC=NC2=C1N=CN2[C@@H]1O[C@H](COP(=O)([O-])OP(=O)([O-])[O-])[C@@H](O)[C@H]1O
- phosphate (MNXM9; chebi:43474), HO4P, charge -2, SMILES [H]OP(=O)([O-])[O-]
- ATP (MNXM3; chebi:30616), C10H12N5O13P3, charge -4, SMILES NC1=NC=NC2=C1N=CN2[C@@H]1O[C@H](COP(=O)([O-])OP(=O)([O-])OP(=O)([O-])[O-])[C@@H](O)[C@H]1O
- H2O (WATER; mnx:WATER), H2O, charge 0, SMILES [H]O[H]
EC numbers: 3.6.3.44 (Transferred entry: 7.6.2.2)

The same reaction in each source database:
- ModelSEED rxn18727 (xenobiotic-transporting ATPase; 3.6.3.44-RXN.ce.metaexp.CPD-12956_CPD-12956; ATP phosphohydrolase (steroid-exporting); ATP phosphohydrolase (xenobiotic-exporting); MDR protein; P-glycoprotein; PDR protein; multidrug-resistance protein; pleiotropic-drug-resistance protein; steroid-transporting ATPase): H2O [inside] + ATP [inside] + (3R,12betaS)-3,7,8-trihydroxy-3-methyl-4,12beta-dihydro-2H-tetraphene-1,6-dione [inside] = ADP [inside] + Phosphate [inside] + H+ [inside] + (3R,12betaS)-3,7,8-trihydroxy-3-methyl-4,12beta-dihydro-2H-tetraphene-1,6-dione [outside]
